Kinetic measurements of one enzymatic reaction
Homo sapiens: carboxypeptidase C (EC 3.4.16.5).
  forward direction; pH 7, 23 °C; concentration(D-Ala-Leu-enkephalinamide) 0.0001 to 0.0014 M, Km(D-Ala-Leu-enkephalinamide) 0.00099 M, kcat 5.4 s^-1

Reaction: H2O + D-Ala-Leu-enkephalinamide <-> NH3 + D-Ala-Leu-enkephalin (SABIO-RK)
MetaNetX Reaction: MNXR132324